GSK 4716
Homo sapiens, Comparative Toxicogenomics Database, MeSH C545235

GSK 4716 results in increased activity of protein:
- ESRRG (PMID 31127318)
